Equation: an N-acyl-L-homoserine lactone + H2O = L-homoserine lactone + a carboxylate
Left side:
- an N-acyl-L-homoserine lactone [N-acyl-L-homoserine lactone]: CHEBI:55474; formula C5H6NO3R, charge 0; SMILES *C(=O)N[C@H]1CCOC1=O
- H2O [water]: CHEBI:15377; formula H2O, charge 0; SMILES O
Right side:
- L-homoserine lactone [L-homoserine lactone(1+)]: CHEBI:58633; formula C4H8NO2, charge 1; SMILES [NH3+][C@H]1CCOC1=O
- a carboxylate [carboxylic acid anion]: CHEBI:29067; formula CO2R, charge -1; SMILES [1*]C(=O)[O-]
Reaction SMILES (left to right): *C(=O)N[C@H]1CCOC1=O.[H]O[H]>>[NH3+][C@H]1CCOC1=O.[1*]C(=O)[O-]
Status: approved, chemically balanced.

Enzymes curated in Swiss-Prot (15 proteins, 8 organisms):
- Komagataeibacter europaeus (Gluconacetobacter europaeus): gqqA (A0A0M0ELU2; experimental; PMID:34112823)
- Pseudomonas aeruginosa (strain ATCC 15692 / DSM 22644 / CIP 104116 / JCM 14847 / LMG 12228 / 1C / PRS 101 / PAO1): pvdQ (Q9I194); quiP (Q9I4U2)
- Pseudomonas fluorescens (strain ATCC BAA-477 / NRRL B-23932 / Pf-5): pvdQ (Q4KCM5); quiP (Q4KH86)
- Pseudomonas fluorescens (strain Pf0-1): pvdQ (Q3KD51); quiP (Q3KH00)
- Pseudomonas putida (strain ATCC 47054 / DSM 6125 / CFBP 8728 / NCIMB 11950 / KT2440): pvdQ (Q88IU8); quiP (Q88NU6)
- Pseudomonas savastanoi pv. phaseolicola (strain 1448A / Race 6) (Pseudomonas syringae pv. phaseolicola (strain 1448A / Race 6)): pvdQ (Q48KB0); quiP (Q48LS4)
- Pseudomonas syringae pv. syringae (strain B728a): quiP (Q4ZPM1); pvdQ (Q4ZV08)
- Pseudomonas syringae pv. tomato (strain ATCC BAA-871 / DC3000): quiP (Q87XP3); pvdQ (Q884D2)

Literature: PMID:19426552, PMID:12535081, PMID:16495538

Enzyme classification: EC 3.5.1.97, acyl-homoserine-lactone acylase
Cross-references: MetaCyc 3.5.1.97-RXN; KEGG R09646
Rhea entry RHEA:18937.
